dicumyl peroxide
organism not stated, Comparative Toxicogenomics Database, MeSH C037517

Dicumyl peroxide results in increased expression of mRNA:
- NR3C1 (PMID 24518828)
